MNXR189475: 2-methylpropanoyl-CoA:(acceptor) 2,3-oxidoreductase

Reaction: AH2 (MNXM1102421) + 2-methylpropenoyl-CoA (MNXM1104781) = 2-methylpropanoyl-CoA (MNXM1104531) + A (MNXM35)
Not balanced or not checked.
Compounds:
- AH2 (MNXM1102421; seedM:cpd11610)
- 2-methylpropenoyl-CoA (MNXM1104781; chebi:62500), C25H36N7O17P3S, charge -4, SMILES C=C(C)C(=O)SCCNC(=O)CCNC(=O)[C@H](O)C(C)(C)COP(=O)([O-])OP(=O)([O-])OC[C@H]1O[C@@H](N2C=NC3=C2N=CN=C3N)[C@H](O)[C@@H]1OP(=O)([O-])[O-]
- 2-methylpropanoyl-CoA (MNXM1104531; chebi:57338), C25H38N7O17P3S, charge -4, SMILES CC(C)C(=O)SCCNC(=O)CCNC(=O)[C@H](O)C(C)(C)COP(=O)([O-])OP(=O)([O-])OC[C@H]1O[C@@H](N2C=NC3=C2N=CN=C3N)[C@H](O)[C@@H]1OP(=O)([O-])[O-]
- A (MNXM35; chebi:13193), H4*, charge 0, SMILES [H][*]([H])([H])[H]
EC numbers: 1.3.8.1 (short-chain acyl-CoA dehydrogenase); 1.3.99.-; 1.3.99.12 (Transferred entry: 1.3.8.5); 1.3.99.3 (Transferred entry: 1.3.8.7, 1.3.8.8 and 1.3.8.9)

The same reaction in each source database:
- ModelSEED rxn14277 (2-methylpropanoyl-CoA:(acceptor) 2,3-oxidoreductase; R02661): Isobutyryl-CoA + A = Methacrylyl-CoA + AH2
